Methylnitronitrosoguanidine
Homo sapiens, Comparative Toxicogenomics Database, MeSH D008769

Methylnitronitrosoguanidine results in increased expression of mRNA:
- ADAM10, ALPL, APC, ARAF, AXL, BAG1, BIRC2, BRCA1, BRCA2, CASP4, CCNA1, CCNH, CDK5, CEP43, DAB2, DEK, DSTN, EIF3E, ELK3, EMP1, EPCAM, EPHA1, ERBB2, ERBB4, ETS1, FASN, FES, FYN, GDF15, HLA-DRB1, HMGB1, HSP90B1, IFITM1, IFRD1, KIT, LGALS8, MAPK4, MAPK9, MAX, MCAM, MDM2, MECOM, MET, MSH2, MYBL1, MYL2, MYL9, PDGFB, PEA15, PGK1, PLXNA3, PRKD1, PTP4A1, RBBP5, RBM6, SERPING1, SNRPN, SPINK1, SPINT2, SQLE, FASTKD4, TIAM1, TNC, TNFRSF25, TP53, TRAM1, UCHL1, VIM, WNT2 (PMID 12634122)
- CDH2, KLF7 (PMID 38184286)
- RPSA, SNORA62 (PMID 12773770)
- ICAM1 (PMID 22001597)
- MIR21 (PMID 24821435)
- RRM2 (PMID 26921499)
- RRM2B (PMID 21704725)

Methylnitronitrosoguanidine results in decreased expression of mRNA:
- ATP1B3, CBX5, CDH8, CDKN1A, CKB, CXCR4, CYB561D2, DEAF1, EIF5, EPHB3, FCGRT, FOSL1, GSS, H4C2, HMGB2, ID1, ITGB4, KRT17, LIG1, MCM2, MCM4, MGST2, MYLK, NBL1, PCDH7, PCNA, PLAAT4, PTPRA, PTPRG, PTPRS, RAD23A, SMAD2, SPARC, SPINT2, SRSF7, STK39, TSC22D1, WARS1 (PMID 12634122)
- AMBP, BMP4 (PMID 12773770)
- CDH1 (PMID 38184286)

Methylnitronitrosoguanidine results in increased expression of protein:
- CDH2, KLF7, NFKB1, RELA, SNAI1, TWIST1, VIM (PMID 38184286)
- E2F1, TP53 (PMID 26921499)
- BCL2 (PMID 36403744)
- ICAM1 (PMID 22001597)

Methylnitronitrosoguanidine results in decreased expression of protein:
- BTG2, FASLG (PMID 24821435)
- CDH1 (PMID 38184286)
- MLH1 (PMID 17671175)

Methylnitronitrosoguanidine results in decreased phosphorylation of protein:
- BAD, MAPK1, MAPK3 (PMID 17828454)

Methylnitronitrosoguanidine results in increased secretion of protein:
- IL6, TNF (PMID 36403744)
- DUT (PMID 21658424)

Methylnitronitrosoguanidine results in increased activity of protein:
- CASP3, CASP9 (PMID 15589979)

Methylnitronitrosoguanidine affects the localization of protein:
- DUT (PMID 21658424)
- EGFR (PMID 15708576)

Methylnitronitrosoguanidine results in increased methylation of promoter:
- FOLR1, MTHFR (PMID 29644877)

Methylnitronitrosoguanidine results in increased phosphorylation of protein:
- MAPK14, MAPK8 (PMID 22001597)

Methylnitronitrosoguanidine results in increased localization of protein:
- AIFM1 (PMID 15589979)

Methylnitronitrosoguanidine results in increased mutagenesis of protein:
- CD59 (PMID 17045307)

Methylnitronitrosoguanidine affects the activity of protein:
- EGF (PMID 15708576)

Methylnitronitrosoguanidine results in increased expression of protein modified form:
- H2AX (PMID 26921499)

Methylnitronitrosoguanidine results in decreased expression of:
- MIR520F (PMID 38184286)

Methylnitronitrosoguanidine affects the expression of mRNA:
- RRM2B (PMID 26921499)

Interactions in context:
- benzamide inhibits the reaction [Methylnitronitrosoguanidine results in increased localization of AIFM1 protein] (PMID 15589979)
- phenanthridone inhibits the reaction [Methylnitronitrosoguanidine results in increased localization of AIFM1 protein] (PMID 15589979)
- ATR protein promotes the reaction [Methylnitronitrosoguanidine results in increased expression of E2F1 protein] (PMID 26921499)
- ATR protein promotes the reaction [Methylnitronitrosoguanidine results in increased expression of E2F3 protein] (PMID 26921499)
- ATR protein promotes the reaction [Methylnitronitrosoguanidine results in increased expression of RRM2B protein] (PMID 26921499)
- ATR protein promotes the reaction [Methylnitronitrosoguanidine results in increased expression of RRM2 mRNA] (PMID 26921499)
- ATR protein promotes the reaction [Methylnitronitrosoguanidine results in increased expression of RRM2 protein] (PMID 26921499)
- ATR protein promotes the reaction [Methylnitronitrosoguanidine results in increased expression of TP53 protein] (PMID 26921499)
- N-(oxo-5,6-dihydrophenanthridin-2-yl)-N,N-dimethylacetamide hydrochloride inhibits the reaction [Methylnitronitrosoguanidine results in decreased phosphorylation of BAD protein] (PMID 17828454)
- BAK1 protein results in increased susceptibility to [Methylnitronitrosoguanidine co-treated with veliparib] (PMID 18376143)
- BAX protein results in increased susceptibility to [Methylnitronitrosoguanidine co-treated with veliparib] (PMID 18376143)
- weifuchun affects the reaction [Methylnitronitrosoguanidine results in increased expression of BCL2 protein] (PMID 36403744)
- BCL2L1 protein results in decreased susceptibility to [Methylnitronitrosoguanidine co-treated with veliparib] (PMID 18376143)
- KLF7 protein inhibits the reaction [MIR520F inhibits the reaction [Methylnitronitrosoguanidine results in decreased expression of CDH1 mRNA]] (PMID 38184286)
- KLF7 protein inhibits the reaction [MIR520F inhibits the reaction [Methylnitronitrosoguanidine results in decreased expression of CDH1 protein]] (PMID 38184286)
- MIR520F inhibits the reaction [Methylnitronitrosoguanidine results in decreased expression of CDH1 mRNA] (PMID 38184286)
- MIR520F inhibits the reaction [Methylnitronitrosoguanidine results in decreased expression of CDH1 protein] (PMID 38184286)
- KLF7 protein inhibits the reaction [MIR520F inhibits the reaction [Methylnitronitrosoguanidine results in increased expression of CDH2 mRNA]] (PMID 38184286)
- KLF7 protein inhibits the reaction [MIR520F inhibits the reaction [Methylnitronitrosoguanidine results in increased expression of CDH2 protein]] (PMID 38184286)
- MIR520F inhibits the reaction [Methylnitronitrosoguanidine results in increased expression of CDH2 mRNA] (PMID 38184286)
- MIR520F inhibits the reaction [Methylnitronitrosoguanidine results in increased expression of CDH2 protein] (PMID 38184286)
- CHEK1 protein promotes the reaction [Methylnitronitrosoguanidine results in increased expression of E2F3 protein] (PMID 26921499)
- CHEK1 protein promotes the reaction [Methylnitronitrosoguanidine results in increased expression of RRM2 mRNA] (PMID 26921499)
- CHEK1 protein promotes the reaction [Methylnitronitrosoguanidine results in increased expression of RRM2 protein] (PMID 26921499)
- CHEK2 protein promotes the reaction [Methylnitronitrosoguanidine results in increased expression of E2F1 protein] (PMID 26921499)
- CHEK2 protein promotes the reaction [Methylnitronitrosoguanidine results in increased expression of RRM2B protein] (PMID 26921499)
- CHEK2 protein promotes the reaction [Methylnitronitrosoguanidine results in increased expression of TP53 protein] (PMID 26921499)
- Methylnitronitrosoguanidine promotes the reaction [DP1 protein binds to RRM2 promoter] (PMID 26921499)
- Methylnitronitrosoguanidine promotes the reaction [DP1 protein results in increased expression of RRM2 mRNA] (PMID 26921499)
- E2F1 protein promotes the reaction [Methylnitronitrosoguanidine results in increased expression of RRM2B mRNA] (PMID 26921499)
- Methylnitronitrosoguanidine promotes the reaction [E2F1 protein binds to RRM2 promoter] (PMID 26921499)
- Methylnitronitrosoguanidine promotes the reaction [E2F1 protein results in increased expression of RRM2 mRNA] (PMID 26921499)
- CHIR-124 inhibits the reaction [Methylnitronitrosoguanidine results in increased expression of E2F3 protein] (PMID 26921499)
- E2F3 protein inhibits the reaction [Methylnitronitrosoguanidine results in increased expression of H2AX protein modified form] (PMID 26921499)
- E2F3 protein promotes the reaction [Methylnitronitrosoguanidine results in increased expression of RRM2B mRNA] (PMID 26921499)
- E2F3 protein promotes the reaction [Methylnitronitrosoguanidine results in increased expression of RRM2 mRNA] (PMID 26921499)
- E2F3 protein promotes the reaction [Methylnitronitrosoguanidine results in increased expression of RRM2 protein] (PMID 26921499)
- Methylnitronitrosoguanidine promotes the reaction [E2F3 protein binds to RRM2 promoter] (PMID 26921499)
- Methylnitronitrosoguanidine promotes the reaction [E2F3 protein results in increased expression of RRM2 mRNA] (PMID 26921499)
- Methylnitronitrosoguanidine results in increased phosphorylation of and results in increased stability of and results in increased expression of E2F3 protein (PMID 26921499)
- [Methylnitronitrosoguanidine results in increased phosphorylation of and results in increased stability of and results in increased expression of E2F3 protein] which results in increased expression of RRM2 mRNA (PMID 26921499)
- [[Methylnitronitrosoguanidine results in increased phosphorylation of and results in increased stability of and results in increased expression of E2F3 protein] which results in increased expression of RRM2 mRNA] inhibits the reaction [Methylnitronitrosoguanidine results in increased expression of H2AX protein modified form] (PMID 26921499)
- NFYB protein promotes the reaction [Methylnitronitrosoguanidine promotes the reaction [E2F3 protein binds to RRM2 promoter]] (PMID 26921499)
- NFYB protein promotes the reaction [Methylnitronitrosoguanidine promotes the reaction [E2F3 protein results in increased expression of RRM2 mRNA]] (PMID 26921499)
- Methylnitronitrosoguanidine inhibits the reaction [EGF protein results in increased activity of HRAS protein] (PMID 15708576)
- Methylnitronitrosoguanidine inhibits the reaction [EGF protein results in increased phosphorylation of EGFR protein] (PMID 15708576)
- Methylnitronitrosoguanidine promotes the reaction [[FOSL1 protein binds to JUNB protein] which binds to RRM2 promoter] (PMID 26921499)
- Methylnitronitrosoguanidine promotes the reaction [[FOSL1 protein binds to JUNB protein] which results in increased expression of RRM2 mRNA] (PMID 26921499)
- Methylnitronitrosoguanidine promotes the reaction [FOSL1 protein binds to RRM2 promoter] (PMID 26921499)
- Methylnitronitrosoguanidine promotes the reaction [FOSL1 protein results in increased expression of RRM2 mRNA] (PMID 26921499)
- Methylnitronitrosoguanidine promotes the reaction [GTF2I protein binds to RRM2 promoter] (PMID 26921499)
- RRM2 protein inhibits the reaction [Methylnitronitrosoguanidine results in increased expression of H2AX protein modified form] (PMID 26921499)
- ICAM1 protein results in decreased susceptibility to Methylnitronitrosoguanidine (PMID 22001597)
- prolinedithiocarbamate inhibits the reaction [Methylnitronitrosoguanidine results in increased expression of ICAM1 protein] (PMID 22001597)
- Methylnitronitrosoguanidine promotes the reaction [IFI16 protein binds to RRM2 promoter] (PMID 26921499)
- Methylnitronitrosoguanidine promotes the reaction [IFI16 protein results in increased expression of RRM2 mRNA] (PMID 26921499)
- weifuchun inhibits the reaction [Methylnitronitrosoguanidine results in increased secretion of IL6 protein] (PMID 36403744)
- Methylnitronitrosoguanidine inhibits the reaction [TP53 protein binds to KDM8 protein] (PMID 26025680)
- KLF7 protein inhibits the reaction [MIR520F inhibits the reaction [Methylnitronitrosoguanidine results in increased expression of NFKB1 protein]] (PMID 38184286)
- KLF7 protein inhibits the reaction [MIR520F inhibits the reaction [Methylnitronitrosoguanidine results in increased expression of RELA protein]] (PMID 38184286)
- KLF7 protein inhibits the reaction [MIR520F inhibits the reaction [Methylnitronitrosoguanidine results in increased expression of SNAI1 protein]] (PMID 38184286)
- KLF7 protein inhibits the reaction [MIR520F inhibits the reaction [Methylnitronitrosoguanidine results in increased expression of TWIST1 protein]] (PMID 38184286)
- KLF7 protein inhibits the reaction [MIR520F inhibits the reaction [Methylnitronitrosoguanidine results in increased expression of VIM mRNA]] (PMID 38184286)
- KLF7 protein inhibits the reaction [MIR520F inhibits the reaction [Methylnitronitrosoguanidine results in increased expression of VIM protein]] (PMID 38184286)
- MIR520F inhibits the reaction [Methylnitronitrosoguanidine results in increased expression of KLF7 mRNA] (PMID 38184286)
- MIR520F inhibits the reaction [Methylnitronitrosoguanidine results in increased expression of KLF7 protein] (PMID 38184286)
- N-(oxo-5,6-dihydrophenanthridin-2-yl)-N,N-dimethylacetamide hydrochloride inhibits the reaction [Methylnitronitrosoguanidine results in decreased phosphorylation of MAPK1 protein] (PMID 17828454)
- U 0126 inhibits the reaction [N-(oxo-5,6-dihydrophenanthridin-2-yl)-N,N-dimethylacetamide hydrochloride inhibits the reaction [Methylnitronitrosoguanidine results in decreased phosphorylation of MAPK1 protein]] (PMID 17828454)
- N-(oxo-5,6-dihydrophenanthridin-2-yl)-N,N-dimethylacetamide hydrochloride inhibits the reaction [Methylnitronitrosoguanidine results in decreased phosphorylation of MAPK3 protein] (PMID 17828454)
- U 0126 inhibits the reaction [N-(oxo-5,6-dihydrophenanthridin-2-yl)-N,N-dimethylacetamide hydrochloride inhibits the reaction [Methylnitronitrosoguanidine results in decreased phosphorylation of MAPK3 protein]] (PMID 17828454)
- MGMT protein results in decreased susceptibility to Methylnitronitrosoguanidine (PMID 16043385, 1727384)
- MIR520F inhibits the reaction [Methylnitronitrosoguanidine results in increased expression of NFKB1 protein] (PMID 38184286)
- MIR520F inhibits the reaction [Methylnitronitrosoguanidine results in increased expression of RELA protein] (PMID 38184286)
- MIR520F inhibits the reaction [Methylnitronitrosoguanidine results in increased expression of SNAI1 protein] (PMID 38184286)
- MIR520F inhibits the reaction [Methylnitronitrosoguanidine results in increased expression of TWIST1 protein] (PMID 38184286)
- MIR520F inhibits the reaction [Methylnitronitrosoguanidine results in increased expression of VIM mRNA] (PMID 38184286)
- MIR520F inhibits the reaction [Methylnitronitrosoguanidine results in increased expression of VIM protein] (PMID 38184286)
- MPG protein results in increased susceptibility to Methylnitronitrosoguanidine (PMID 15299078)
- Methylnitronitrosoguanidine results in increased phosphorylation of and results in increased degradation of NFKBIA protein (PMID 22001597)
- Methylnitronitrosoguanidine promotes the reaction [NFYA protein binds to RRM2 promoter] (PMID 26921499)
- Methylnitronitrosoguanidine promotes the reaction [NFYA protein results in increased expression of RRM2 mRNA] (PMID 26921499)
- Methylnitronitrosoguanidine promotes the reaction [NFYB protein binds to RRM2 promoter] (PMID 26921499)
- Methylnitronitrosoguanidine promotes the reaction [NFYB protein results in increased expression of RRM2 mRNA] (PMID 26921499)
- NFYB protein promotes the reaction [Methylnitronitrosoguanidine results in increased expression of RRM2 mRNA] (PMID 26921499)
- NFYB protein promotes the reaction [Methylnitronitrosoguanidine results in increased expression of RRM2 protein] (PMID 26921499)
- Methylnitronitrosoguanidine promotes the reaction [NFYC protein binds to RRM2 promoter] (PMID 26921499)
- Methylnitronitrosoguanidine promotes the reaction [NFYC protein results in increased expression of RRM2 mRNA] (PMID 26921499)
- PARP1 protein results in increased susceptibility to Methylnitronitrosoguanidine (PMID 22001597)
- PPP2R2A protein results in decreased susceptibility to Methylnitronitrosoguanidine (PMID 25772433)
- PPP2R5C protein results in increased susceptibility to Methylnitronitrosoguanidine (PMID 25772433)
- PPP2R5E protein results in decreased susceptibility to Methylnitronitrosoguanidine (PMID 25772433)
- Methylnitronitrosoguanidine promotes the reaction [PURA protein binds to RRM2 promoter] (PMID 26921499)
- Methylnitronitrosoguanidine promotes the reaction [PURA protein results in increased expression of RRM2 mRNA] (PMID 26921499)
- CHIR-124 inhibits the reaction [Methylnitronitrosoguanidine results in increased expression of RRM2 protein] (PMID 26921499)
- Methylnitronitrosoguanidine promotes the reaction [RUVBL1 protein binds to RRM2 promoter] (PMID 26921499)
- Methylnitronitrosoguanidine promotes the reaction [RUVBL1 protein results in increased expression of RRM2 mRNA] (PMID 26921499)
- Methylnitronitrosoguanidine promotes the reaction [YY1 protein binds to RRM2 promoter] (PMID 26921499)
- Methylnitronitrosoguanidine promotes the reaction [YY1 protein results in increased expression of RRM2 mRNA] (PMID 26921499)
- Methylnitronitrosoguanidine results in increased expression of and affects the localization of RRM2 protein (PMID 26921499)
- Methylnitronitrosoguanidine results in increased expression of and affects the localization of RRM2B protein (PMID 26921499)
- TP53 protein mutant form inhibits the reaction [Methylnitronitrosoguanidine results in increased expression of RRM2B protein] (PMID 26921499)
- weifuchun inhibits the reaction [Methylnitronitrosoguanidine results in increased secretion of TNF protein] (PMID 36403744)
- TP53 protein mutant form results in decreased susceptibility to Methylnitronitrosoguanidine (PMID 15589979)
- TP53 protein results in increased susceptibility to Methylnitronitrosoguanidine (PMID 15589979)

Effects on cell and tissue processes:
- Methylnitronitrosoguanidine results in increased alkaline phosphatase activity, in Stomach, Epithelial Cells, Cell Line, Transformed (PMID 36403744)
- weifuchun inhibits the reaction [Methylnitronitrosoguanidine results in increased alkaline phosphatase activity], in Stomach, Epithelial Cells, Cell Line, Transformed (PMID 36403744)
- Methylnitronitrosoguanidine results in increased cell differentiation, in HL-60 Cells (PMID 3312841)
- Methylnitronitrosoguanidine results in increased cellular metabolic process, in Stomach, Epithelial Cells, Cell Line, Transformed (PMID 36403744)
- weifuchun inhibits the reaction [Methylnitronitrosoguanidine results in increased cellular metabolic process], in Stomach, Epithelial Cells, Cell Line, Transformed (PMID 36403744)
- Folic Acid affects the reaction [Methylnitronitrosoguanidine results in increased cellular response to DNA damage stimulus], in Esophagus, Epithelial Cells, Cells, Cultured (PMID 29644877)
- Methylnitronitrosoguanidine results in increased cellular response to DNA damage stimulus, in Gastric Mucosa, Cell Line, Transformed (PMID 27233451)
- Methylnitronitrosoguanidine results in increased cellular response to DNA damage stimulus, in Esophagus, Epithelial Cells, Cells, Cultured (PMID 29644877)
- Methylnitronitrosoguanidine results in increased DNA catabolic process, in HL-60 Cells (PMID 3312841)
- Methylnitronitrosoguanidine inhibits the reaction [Folic Acid results in increased DNA methylation], in Esophagus, Epithelial Cells, Cells, Cultured (PMID 29644877)
- Methylnitronitrosoguanidine results in decreased DNA methylation, in Esophagus, Epithelial Cells, Cells, Cultured (PMID 29644877)
- Methylnitronitrosoguanidine results in decreased histone H4-K12 acetylation, in Gastric Mucosa, Cell Line, Transformed (PMID 27233451)
- Methylnitronitrosoguanidine results in decreased histone H4-K5 acetylation, in Gastric Mucosa, Cell Line, Transformed (PMID 27233451)
- Methylnitronitrosoguanidine results in decreased histone H4-K8 acetylation, in Gastric Mucosa, Cell Line, Transformed (PMID 27233451)
- Methylnitronitrosoguanidine results in decreased maintenance of protein location in mitochondrion, in HeLa Cells (PMID 17828454)
- [Methylnitronitrosoguanidine results in decreased maintenance of protein location in mitochondrion] which affects the localization of AIFM1 protein, in HeLa Cells (PMID 17828454)
- N-(oxo-5,6-dihydrophenanthridin-2-yl)-N,N-dimethylacetamide hydrochloride inhibits the reaction [Methylnitronitrosoguanidine results in decreased maintenance of protein location in mitochondrion], in HeLa Cells (PMID 17828454)
- N-(oxo-5,6-dihydrophenanthridin-2-yl)-N,N-dimethylacetamide hydrochloride inhibits the reaction [[Methylnitronitrosoguanidine results in decreased maintenance of protein location in mitochondrion] which affects the localization of AIFM1 protein], in HeLa Cells (PMID 17828454)
- U 0126 inhibits the reaction [N-(oxo-5,6-dihydrophenanthridin-2-yl)-N,N-dimethylacetamide hydrochloride inhibits the reaction [Methylnitronitrosoguanidine results in decreased maintenance of protein location in mitochondrion]], in HeLa Cells (PMID 17828454)
- U 0126 inhibits the reaction [N-(oxo-5,6-dihydrophenanthridin-2-yl)-N,N-dimethylacetamide hydrochloride inhibits the reaction [[Methylnitronitrosoguanidine results in decreased maintenance of protein location in mitochondrion] which affects the localization of AIFM1 protein]], in HeLa Cells (PMID 17828454)
- 3-aminobenzamide inhibits the reaction [Methylnitronitrosoguanidine results in increased NAD metabolic process], in A549 Cells (PMID 17643414)
- 3-aminobenzamide inhibits the reaction [Methylnitronitrosoguanidine results in increased NAD metabolic process], in Endothelial Cells, Cell Line, Transformed (PMID 17643414)
- 3-aminobenzamide inhibits the reaction [[Methylnitronitrosoguanidine results in increased NAD metabolic process] which results in decreased abundance of NAD], in A549 Cells (PMID 17643414)
- 3-aminobenzamide inhibits the reaction [[Methylnitronitrosoguanidine results in increased NAD metabolic process] which results in decreased abundance of NAD], in Endothelial Cells, Cell Line, Transformed (PMID 17643414)
- flavone inhibits the reaction [Methylnitronitrosoguanidine results in increased NAD metabolic process], in A549 Cells (PMID 17643414)
- flavone inhibits the reaction [Methylnitronitrosoguanidine results in increased NAD metabolic process], in Endothelial Cells, Cell Line, Transformed (PMID 17643414)
- flavone inhibits the reaction [[Methylnitronitrosoguanidine results in increased NAD metabolic process] which results in decreased abundance of NAD], in A549 Cells (PMID 17643414)
- flavone inhibits the reaction [[Methylnitronitrosoguanidine results in increased NAD metabolic process] which results in decreased abundance of NAD], in Endothelial Cells, Cell Line, Transformed (PMID 17643414)
- Methylnitronitrosoguanidine results in increased NAD metabolic process, in A549 Cells (PMID 17643414)
- Methylnitronitrosoguanidine results in increased NAD metabolic process, in Endothelial Cells, Cell Line, Transformed (PMID 17643414)
- [Methylnitronitrosoguanidine results in increased NAD metabolic process] which results in decreased abundance of NAD, in A549 Cells (PMID 17643414)
- [Methylnitronitrosoguanidine results in increased NAD metabolic process] which results in decreased abundance of NAD, in Endothelial Cells, Cell Line, Transformed (PMID 17643414)
- Methylnitronitrosoguanidine results in increased negative regulation of histone H4-K16 acetylation, in Gastric Mucosa, Cell Line, Transformed (PMID 27233451)
- Methylnitronitrosoguanidine results in increased negative regulation of mitotic cell cycle, in Cell Line, Tumor (PMID 26921499)
- RRM2 protein inhibits the reaction [Methylnitronitrosoguanidine results in increased negative regulation of mitotic cell cycle], in Cell Line, Tumor (PMID 26921499)
- Methylnitronitrosoguanidine results in increased positive regulation of apoptotic process, in Cell Line, Tumor (PMID 26921499)
- RRM2 protein inhibits the reaction [Methylnitronitrosoguanidine results in increased positive regulation of apoptotic process], in Cell Line, Tumor (PMID 26921499)
- Methylnitronitrosoguanidine results in increased positive regulation of cell death, in HEK293 Cells (PMID 25772433)
- PPP2R2A protein inhibits the reaction [Methylnitronitrosoguanidine results in increased positive regulation of cell death], in HEK293 Cells (PMID 25772433)
- PPP2R5C protein promotes the reaction [Methylnitronitrosoguanidine results in increased positive regulation of cell death], in HEK293 Cells (PMID 25772433)
- PPP2R5E protein inhibits the reaction [Methylnitronitrosoguanidine results in increased positive regulation of cell death], in HEK293 Cells (PMID 25772433)
- Methylnitronitrosoguanidine results in increased positive regulation of cell migration, in Gastric Mucosa, Epithelial Cells, Cell Line (PMID 38184286)
- MIR520F inhibits the reaction [Methylnitronitrosoguanidine results in increased positive regulation of cell migration], in Gastric Mucosa, Epithelial Cells, Cell Line (PMID 38184286)
- Methylnitronitrosoguanidine results in decreased positive regulation of cell population proliferation, in Lymphocytes, Cells, Cultured (PMID 25172298)
- Methylnitronitrosoguanidine results in increased positive regulation of cell population proliferation, in Gastric Mucosa, Epithelial Cells, Cell Line (PMID 38184286)
- MIR520F inhibits the reaction [Methylnitronitrosoguanidine results in increased positive regulation of cell population proliferation], in Gastric Mucosa, Epithelial Cells, Cell Line (PMID 38184286)
- Methylnitronitrosoguanidine results in increased positive regulation of epithelial to mesenchymal transition, in Gastric Mucosa, Epithelial Cells, Cell Line (PMID 38184286)
- MIR520F inhibits the reaction [Methylnitronitrosoguanidine results in increased positive regulation of epithelial to mesenchymal transition], in Gastric Mucosa, Epithelial Cells, Cell Line (PMID 38184286)
- Methylnitronitrosoguanidine results in decreased positive regulation of mitotic cell cycle, in Lymphocytes, Cells, Cultured (PMID 25172298)
- 3-aminobenzamide inhibits the reaction [Methylnitronitrosoguanidine results in increased positive regulation of NAD+ ADP-ribosyltransferase activity], in A549 Cells (PMID 17643414)
- flavone inhibits the reaction [Methylnitronitrosoguanidine results in increased positive regulation of NAD+ ADP-ribosyltransferase activity], in A549 Cells (PMID 17643414)
- Methylnitronitrosoguanidine results in increased positive regulation of NAD+ ADP-ribosyltransferase activity, in HeLa Cells (PMID 17828454)
- Methylnitronitrosoguanidine results in increased positive regulation of NAD+ ADP-ribosyltransferase activity, in A549 Cells (PMID 17643414)
- N-(oxo-5,6-dihydrophenanthridin-2-yl)-N,N-dimethylacetamide hydrochloride inhibits the reaction [Methylnitronitrosoguanidine results in increased positive regulation of NAD+ ADP-ribosyltransferase activity], in HeLa Cells (PMID 17828454)
- N-(oxo-5,6-dihydrophenanthridin-2-yl)-N,N-dimethylacetamide hydrochloride inhibits the reaction [Methylnitronitrosoguanidine results in increased positive regulation of NAD+ ADP-ribosyltransferase activity], in A549 Cells (PMID 17643414)
- U 0126 inhibits the reaction [N-(oxo-5,6-dihydrophenanthridin-2-yl)-N,N-dimethylacetamide hydrochloride inhibits the reaction [Methylnitronitrosoguanidine results in increased positive regulation of NAD+ ADP-ribosyltransferase activity]], in HeLa Cells (PMID 17828454)
- Methylnitronitrosoguanidine results in increased positive regulation of protein localization to nucleus, in Cell Line, Tumor (PMID 26921499)
- [Methylnitronitrosoguanidine results in increased positive regulation of protein localization to nucleus] which affects the localization of RRM2B protein, in Cell Line, Tumor (PMID 26921499)
- [Methylnitronitrosoguanidine results in increased positive regulation of protein localization to nucleus] which affects the localization of RRM2 protein, in Cell Line, Tumor (PMID 26921499)
- Methylnitronitrosoguanidine results in increased positive regulation of release of cytochrome c from mitochondria, in HeLa Cells (PMID 17828454)
- N-(oxo-5,6-dihydrophenanthridin-2-yl)-N,N-dimethylacetamide hydrochloride inhibits the reaction [Methylnitronitrosoguanidine results in increased positive regulation of release of cytochrome c from mitochondria], in HeLa Cells (PMID 17828454)
- U 0126 inhibits the reaction [N-(oxo-5,6-dihydrophenanthridin-2-yl)-N,N-dimethylacetamide hydrochloride inhibits the reaction [Methylnitronitrosoguanidine results in increased positive regulation of release of cytochrome c from mitochondria]], in HeLa Cells (PMID 17828454)
- Methylnitronitrosoguanidine results in increased protein localization to mitochondrion, in HeLa Cells (PMID 17828454)
- [Methylnitronitrosoguanidine results in increased protein localization to mitochondrion] which affects the localization of BAX protein, in HeLa Cells (PMID 17828454)
- N-(oxo-5,6-dihydrophenanthridin-2-yl)-N,N-dimethylacetamide hydrochloride inhibits the reaction [Methylnitronitrosoguanidine results in increased protein localization to mitochondrion], in HeLa Cells (PMID 17828454)
- N-(oxo-5,6-dihydrophenanthridin-2-yl)-N,N-dimethylacetamide hydrochloride inhibits the reaction [[Methylnitronitrosoguanidine results in increased protein localization to mitochondrion] which affects the localization of BAX protein], in HeLa Cells (PMID 17828454)
- U 0126 inhibits the reaction [N-(oxo-5,6-dihydrophenanthridin-2-yl)-N,N-dimethylacetamide hydrochloride inhibits the reaction [Methylnitronitrosoguanidine results in increased protein localization to mitochondrion]], in HeLa Cells (PMID 17828454)
- U 0126 inhibits the reaction [N-(oxo-5,6-dihydrophenanthridin-2-yl)-N,N-dimethylacetamide hydrochloride inhibits the reaction [[Methylnitronitrosoguanidine results in increased protein localization to mitochondrion] which affects the localization of BAX protein]], in HeLa Cells (PMID 17828454)
- Methylnitronitrosoguanidine results in increased protein poly-ADP-ribosylation, in HeLa Cells (PMID 17828454)
- N-(oxo-5,6-dihydrophenanthridin-2-yl)-N,N-dimethylacetamide hydrochloride inhibits the reaction [Methylnitronitrosoguanidine results in increased protein poly-ADP-ribosylation], in HeLa Cells (PMID 17828454)
